Curated chemical-gene interactions, Comparative Toxicogenomics Database
Organism: organism not stated

Interactions in context:
- the compound inhibits the reaction [Tetrachlorodibenzodioxin results in increased activity of AHR protein] (PMID 14646185)

Compound: morin (MeSH C008548)
